Pathway figure: Steroidal Antimetabolites Protect Mice against Trypanosoma brucei
Paper: Steroidal Antimetabolites Protect Mice against Trypanosoma brucei. Minu Chaudhuri, et al. Molecules. 2022 Jul;27(13):4088. PMC9268410, F1

Caption: Differences in inhibition of steroidogenesis affected by steroidal antimetabolites. As shown, in ergosterol synthesis CHT and ERGT specifically inhibit the D25(27)-SMT in Tb and Ac via suicide (irreversible) inhibition. Alternatively, in cholesterogenesis neither CHT nor ERGT attach irreversibly to any enzyme in the pathway (A). Antimetabolites ERGT and CHT derived from yeast (B).
